MNXR101827: Beta-N-acetylhexosaminidase, lysosomal

Reaction: N-acetyl-D-glucosamine + beta-D-4-deoxy-Delta(4)-GlcpA-(1->3)-beta-D-GlcpNAc = Hyaluronan degradation product 1 + H2O
Not balanced or not checked.
Compounds:
- N-acetyl-D-glucosamine (MNXM1105935; chebi:506227), C8H15NO6, charge 0, SMILES CC(=O)N[C@H]1C(O)O[C@H](CO)[C@@H](O)[C@@H]1O
- beta-D-4-deoxy-Delta(4)-GlcpA-(1->3)-beta-D-GlcpNAc (MNXM1106091; chebi:63280), C14H20NO11, charge -1, SMILES CC(=O)N[C@@H]1[C@@H](O[C@@H]2OC(C(=O)[O-])=C[C@H](O)[C@H]2O)[C@H](O)[C@@H](CO)O[C@H]1O
- Hyaluronan degradation product 1 (MNXM11834; biggM:ha_deg1)
- H2O (WATER; mnx:WATER), H2O, charge 0, SMILES [H]O[H]

The same reaction in each source database:
- BiGG NACHEX27ly (Beta-N-acetylhexosaminidase, lysosomal): N-Acetyl-D-glucosamine + Hyaluronan biosynthesis, precursor 1 = H2O H2O + Hyaluronan degradation product 1
